MNXR171381: reaction in the MetaNetX namespace

Reaction: D-tyrosine = L-tyrosine
Mass and charge balanced.
Compounds:
- D-tyrosine (MNXM5704; chebi:58570), C9H11NO3, charge 0, SMILES [NH3+][C@H](CC1=CC=C(O)C=C1)C(=O)[O-]
- L-tyrosine (MNXM76; chebi:58315), C9H11NO3, charge 0, SMILES [NH3+][C@@H](CC1=CC=C(O)C=C1)C(=O)[O-]

The same reaction in each source database:
- Rhea 59808: L-tyrosine = D-tyrosine
